Organism: Homo sapiens

Regulation collected from pathway and interaction resources:
TP53 (Cellular tumor antigen p53) regulates transcription of [this gene product] [PAZAR, ReMap, DoRothEA confidence B; PMID 21394211]

Intercellular roles and location: ecm, intracellular

Target: CTBS
Identifier: Q01459
Protein name: Di-N-acetylchitobiase